A KEGG ortholog group

## Pathways
  RNA polymerase (map03020)
  Nucleotide excision repair (map03420)
  Cytosolic DNA-sensing pathway (map04623)
  Huntington disease (map05016)

## Functional classification
  KEGG Orthology (KO) > Brite Hierarchies > Protein families: genetic information processing > Transcription machinery
  KEGG Orthology (KO) > Brite Hierarchies > Protein families: genetic information processing > DNA repair and recombination proteins
  Transcription machinery > Eukaryotic type > RNA polymerase II system > RNA polymerase II > Pol I, II, III common subunits
  Transcription machinery > Eukaryotic type > RNA polymerase III system > RNA polymerase III > Pol I, II, III common subunits
  Transcription machinery > Eukaryotic type > RNA polymerase I system > RNA polymerase I > Pol I, II, III common subunits
  DNA repair and recombination proteins > Eukaryotic type > SSBR (single strand breaks repair) > NER (nucleotide excision repair) > TCR (transcription coupled repair) factors > DNA-directed RNA polymerase II complex
  RNA polymerases [br01611.html] > RNA polymerases in prokaryotes and eukaryotes

This ortholog is DNA-directed RNA polymerases I, II, and III subunit RPABC1.
KEGG ortholog K03013
Symbol: RPABC1, RPB5, POLR2E

## Genes in model organisms
  Homo sapiens (human): POLR2E
  Mus musculus (house mouse): Polr2e
  Drosophila melanogaster (fruit fly): Polr2E
  Caenorhabditis elegans (nematode): rpb-5
  Saccharomyces cerevisiae (budding yeast): RPB5
  Arabidopsis thaliana (thale cress): RPB5D, NRPB5, RPB5E, NRPE5, RPB5C
  Rattus norvegicus (rat): Polr2e
  Danio rerio (zebrafish): polr2ea, polr2eb
  Schizosaccharomyces pombe (fission yeast): rpb5
  Oryza sativa japonica (Japanese rice): 4327549, 4349748, 4351463, 9270850

## Cross-references
  COG: COG2012

## References
  Kershnar E et al. Immunoaffinity purification and functional characterization of human transcription factor IIH and RNA polymerase II from clonal cell lines that conditionally express epitope-tagged subunits of the multiprotein complexes. J Biol Chem 273:34444-53 (1998) PMID:9852112
  Engel C et al. RNA polymerase I structure and transcription regulation. Nature 502:650-5 (2013) doi:10.1038/nature12712
